Atp12a (ATPase H+/K+ transporting non-gastric alpha2 subunit)
Rattus norvegicus, PhosphoSitePlus regulatory sites

Protein type: EC 3.6.3.10; Energy Metabolism - oxidative phosphorylation; Hydrolase; Membrane protein, integral; Membrane protein, multi-pass; Transporter; Transporter, ion channel
UniProt: P54708

Modified sites with a known effect (1):
- S955 phosphorylation: IRKTRRNsIFQQGLF | domain Cation_ATPase_C | function: activity, induced; protein stabilization; intracellular localization | note: important for transporter functions | PMID 16738016
